A drug

Properties:
  Source: Fritillaria verticillata
  Component: Peimine, Peiminine, Zhebeinine, Fritillarine, Peiminoside, (Fritilline | Verticilline), Apoverticine, Peimiphine, Peimidine, Peimitidine, Peiminoside, Fritimine

Efficacy:
  Antitussive, Expectorant

Name of this drug: Fritillaria bulb (JP19)
KEGG drug D06774
Also called: Powdered fritillaria bulb (Non-JPS)

Classification:
  Therapeutic category of drugs in Japan > 5  Crude drugs and Chinese medicine formulations > 51  Crude drugs > 510  Crude drugs > 5100  Crude drugs
  Risk category of Japanese OTC drugs > Second-class OTC drugs > Crude drugs > Fritillaria bulb
  Traditional Chinese Medicine in Japan > Crude drugs > Drugs for dampness > Cough suppressants and expectorants
  Crude drugs > Monocot plants > Liliaceae (lily family)
  Drugs listed in the Japanese Pharmacopoeia > Crude drugs
  Drugs listed in the Japanese Pharmacopoeia > Crude drugs (non-JPS)

Comment:
  Liliaceae (lily family) Fritillaria bulb
  Major component: Peimine
  Powdered product: Standards for non-pharmacopoeial crude drugs
  Therapeutic category: 5100
  Product: D06774<JP>

Cross-references:
  PubChem: 47208425
